3-hexaprenyl-4-amino-5-hydroxybenzoate (cpd35415) in ModelSEED biochemistry

formula C37H54NO3, charge -1, mass 560.838; SMILES CC(C)=CCC/C(C)=C/CC/C(C)=C/CC/C(C)=C/CC/C(C)=C/CC/C(C)=C/Cc1cc(C(=O)[O-])cc(O)c1N; InChIKey RDJHHAKRFMKPKL-IRVXXIIISA-M

Synonyms: 3-all trans-hexaprenyl-4-amino-5-hydroxybenzoate; 3-hexaprenyl-4-amino-5-hydroxybenzoic acid; 4-amino-5-hydroxy-3-all-trans-hexaprenylbenzoate; HHAB

MetaCyc CPD-15191; ChEBI 142619

Formed in:
- O2 + 2 H+ + 2 Reduced-ferredoxins + 3-hexaprenyl-4-aminobenzoate <=> H2O + 2 Oxidized-ferredoxins + 3-hexaprenyl-4-amino-5-hydroxybenzoate (rxn45021, EC 1.14.15.M57)
- O2 + 2 H+ + 3-hexaprenyl-4-aminobenzoate + 2 reduced [2Fe-2S]-[ferredoxin] <=> H2O + 3-hexaprenyl-4-amino-5-hydroxybenzoate + 2 oxidized [2Fe-2S]-[ferredoxin] (rxn54459)
Consumed in:
- S-Adenosyl-L-methionine + 3-hexaprenyl-4-amino-5-hydroxybenzoate <=> S-Adenosyl-homocysteine + H+ + 3-hexaprenyl-4-amino-5-methoxybenzoate (rxn48226)
- O2 + 5 H+ + 3-hexaprenyl-4-amino-5-hydroxybenzoate + 4 reduced [2Fe-2S]-[ferredoxin] <=> H2O + NH3 + 3-Hexaprenyl-4,5-dihydroxybenzoate + 4 oxidized [2Fe-2S]-[ferredoxin] (rxn54460)
- O2 + 5 H+ + 4 Reduced-ferredoxins + 3-hexaprenyl-4-amino-5-hydroxybenzoate <=> H2O + NH3 + 3-Hexaprenyl-4,5-dihydroxybenzoate + 4 Oxidized-ferredoxins (rxn59017)